Pyrroloquinoline quinone biosynthesis in Klebsiella variicola (strain 342) (Klebsiella pneumoniae)

Class: Cofactor biosynthesis

Member: Coenzyme PQQ synthesis protein A, gene pqqA (KPK_2545), UniProt B5XX62
  Function: Required for coenzyme pyrroloquinoline quinone (PQQ) biosynthesis. PQQ is probably formed by cross-linking a specific glutamate to a specific tyrosine residue and excising these residues from the peptide.
  Evidence for the pathway: by sequence model
Member: Coenzyme PQQ synthesis protein B, gene pqqB (KPK_2544), UniProt B5XX61
  Function: May be involved in the transport of PQQ or its precursor to the periplasm.
  Evidence for the pathway: by sequence model
Member: Pyrroloquinoline-quinone synthase, gene pqqC (KPK_2543), UniProt B5XX60, EC 1.3.3.11
  6-(2-amino-2-carboxyethyl)-7,8-dioxo-1,2,3,4,7,8-hexahydroquinoline-2,4-dicarboxylate + 3 O2 = pyrroloquinoline quinone + 2 H2O2 + 2 H2O + H(+) [RHEA:10692]
  Evidence for the pathway: by sequence model
Member: PqqA binding protein, gene pqqD (KPK_2542), UniProt B5XX59
  Function: Functions as a PqqA binding protein and presents PqqA to PqqE, in the pyrroloquinoline quinone (PQQ) biosynthetic pathway.
  Evidence for the pathway: by sequence model
Member: PqqA peptide cyclase, gene pqqE (KPK_2541), UniProt B5XX58, EC 1.21.98.4
  [PQQ precursor protein] + S-adenosyl-L-methionine = E-Y cross-linked-[PQQ precursor protein] + 5'-deoxyadenosine + L-methionine + H(+) [RHEA:56836]
  Cofactors: [4Fe-4S] cluster
  Evidence for the pathway: by sequence model
